Curated chemical-gene interactions, Comparative Toxicogenomics Database
Organism: Homo sapiens

Effects on cell and tissue processes:
- SOD2 inhibits the reaction [the compound results in increased apoptotic process], in Cell Line, Adrenal Medulla, Chromaffin Cells (PMID 9425011)
- SOD2 inhibits the reaction [the compound results in decreased regulation of mitochondrial membrane potential], in Cell Line, Adrenal Medulla, Chromaffin Cells (PMID 9425011)

Compound: Amyloid beta-Peptides (MeSH D016229)
